Regulation of the Hippo/YAP signaling pathway in malignant pleural mesothelioma (MPM) and non-small cell lung cancer (NSCLC)
The Role of Yes-Associated Protein (YAP) in Regulating Programmed Death-Ligand 1 (PD-L1) in Thoracic Cancer. Ping-Chih Hsu, et al. Biomedicines. 2018 Dec;6(4):114. PMC6315659, F2

The regulation of the Hippo/YAP signaling pathway in malignant pleural mesothelioma (MPM) and non-small cell lung cancer (NSCLC). Hippo kinase, including NF2 and LATS1/LATS2, phosphorylate yes-associated protein (YAP) in the cytoplasm and lead to the degradation of YAP. In MPM, genetic mutations with loss of function in NF2, LATS1/LATS2, SAV1 and RASSF frequently occur, which leads to the degradation of YAP in the cytoplasm. Therefore, more YAP proteins translocate into the nucleus and activate transcription of downstream genes by forming complexes with transcriptional enhancer factors (TEAD), and promote tumorigenesis of MPM. In some NSCLC cells with high potential for drug resistance and metastasis, YAP expression increases at the protein level in the cytoplasm, and more YAP proteins translocate into the nucleus, which activates downstream genes including CTGF, cyr61 or other EGF expression genes, and then form autocrine loops to activate oncogenic pathways, such as MAPK signaling, which would inhibit the Hippo kinase. Therefore, the formation of these autocrine loops enhances YAP signaling, which promotes tumor cell proliferation, drug resistance and metastasis in NSCLC. Abbreviations: NF2, neurofibromatosis 2; LATS1, large tumor suppressor homolog 1; MST1, mammalian sterile-20 like kinase 1; SAV1, protein salvador homolog 1; RASSF, Ras-association domain family.

Candidate Homo sapiens genes, from OCR of the figure and alias matching: EGF, EGFR, NF2, MST1, LATS1, LATS2, SAV1
